Data on one enzyme class from the literature (BRENDA) (part 11 of 21)
Reaction: Release of an N-terminal amino acid, Xaa-/-Yaa- from a peptide, amide or arylamide. Xaa is preferably Ala, but may be most amino acids including Pro (slow action). When a terminal hydrophobic residue is followed by a prolyl residue, the two may be released as an intact Xaa-Pro dipeptide

IC50 (continued):
- 0.00038 mM for 1-amino-3-phenylpropyl(4-methoxybenzylcarbamothioyl)phosphinic acid (in sodium phosphate buffer (pH 7.2), at 25°C); Sus scrofa [Grzywa 2008]
- 0.000397 mM for 3-[(1-amino-3-phenylpropyl)(hydroxy)phosphoryl]-2-benzylpropanoic acid (pH 7.5, 37°C); Neisseria meningitidis [Weglarz-Tomczak 2013]
- 0.0004 mM for alpha1-amino-3-phenylpropyl(alpha2-hydroxy-3-phenylpropyl)phosphinic acid (at 37°C in 100 mM Tris-HCl, pH 7.5); Rattus norvegicus [Grzywa 2010a]
- 0.0004 mM for bestatin (inhibits enzyme activity and cell growth, e.g. of leukocytes, overview, IC50: 0.0004 mM, kidney enzyme); Homo sapiens [Lendeckel 2004]
- 0.00042 mM for (1-amino-3-methylbutyl)(1-hydroxy-3-phenylpropyl)phosphinic acid (at 37°C in 100 mM Tris-HCl, pH 7.5); Homo sapiens [Grzywa 2010a]
- 0.00046 mM for (1-aminopentyl)(1-hydroxy-2-phenylpropyl)phosphinic acid (at 37°C in 100 mM Tris-HCl, pH 7.5); Rattus norvegicus [Grzywa 2010a]
- 0.00046 mM for 1-aminopentyl(4-methoxybenzylcarbamothioyl)phosphinic acid (at 37°C in 100 mM Tris-HCl, pH 7.5); Sus scrofa [Grzywa 2010a]
- 0.00046 mM for [amino(phenyl)methyl][hydroxy(phenyl)methyl]phosphinic acid (at 37°C in 100 mM Tris-HCl, pH 7.5); Rattus norvegicus [Grzywa 2010a]
- 0.00047 mM for 1-amino-3-phenylpropyl(3-(methylthio)propylcarbamothioyl)phosphinic acid (at 37°C in 100 mM Tris-HCl, pH 7.5); Homo sapiens [Grzywa 2010a]
- 0.0005 mM for (1-amino-2-methylpropyl)(1-hydroxy-3-phenylpropyl)phosphinic acid; Homo sapiens [Zhang 2008b]
- 0.0005 mM for (1-amino-2-methylpropyl)(1-hydroxy-3-phenylpropyl)phosphinic acid (at 37°C in 100 mM Tris-HCl, pH 7.5); Sus scrofa [Grzywa 2010a]
- 0.0005 mM for 1-amino-3-methylbutyl(hexylcarbamothioyl)phosphinic acid; Homo sapiens [Zhang 2008b]
- 0.0005 mM for 1-amino-3-methylbutyl(hexylcarbamothioyl)phosphinic acid (in sodium phosphate buffer (pH 7.2), at 25°C); Sus scrofa [Grzywa 2008]
- 0.0005 mM for 1-amino-3-phenylpropylphosphonic acid mono-(4-isopropylphenyl) ester (in sodium phosphate buffer (pH 7.2), at 25°C); Sus scrofa [Grzywa 2010b]
- 0.0005 mM for 3-amino-2-tetralone; Sus scrofa [Albrecht 2006]
- 0.0005 mM for lapstatin (natural competitive inhibitor from Streptomyces sp., IC50: 0.0005 mM); Homo sapiens [Xu 2005]
- 0.00052 mM for (1-aminopentyl)(1-hydroxy-3-phenylpropyl)phosphinic acid (at 37°C in 100 mM Tris-HCl, pH 7.5); Rattus norvegicus [Grzywa 2010a]
- 0.00053 mM for 1-amino-4-methylpentyl(benzylcarbamoyl)phosphinic acid; Homo sapiens [Zhang 2008b]
- 0.00055 mM for [amino(phenyl)methyl][hydroxy(phenyl)methyl]phosphinic acid; Homo sapiens [Zhang 2008b]
- 0.00055 mM for [amino(phenyl)methyl][hydroxy(phenyl)methyl]phosphinic acid (at 37°C in 100 mM Tris-HCl, pH 7.5); Sus scrofa [Grzywa 2010a]
- 0.00056 mM for 1-amino-3-phenylpropyl(propylcarbamothioyl)phosphinic acid (at 37°C in 100 mM Tris-HCl, pH 7.5); Homo sapiens [Grzywa 2010a]
- 0.0006 mM for (1-aminopropyl)(1-hydroxy-3-phenylpropyl)phosphinic acid (at 37°C in 100 mM Tris-HCl, pH 7.5); Homo sapiens [Grzywa 2010a]
- 0.0006 mM for bis[amino(phenyl)methyl]phosphinic acid; Homo sapiens [Zhang 2008b]
- 0.00061 mM for 1-aminopentyl(3-(methylthio)propylcarbamothioyl)phosphinic acid (at 37°C in 100 mM Tris-HCl, pH 7.5); Rattus norvegicus [Grzywa 2010a]
- 0.00062 mM for 1-aminopentyl(benzylcarbamothioyl)phosphinic acid (at 37°C in 100 mM Tris-HCl, pH 7.5); Sus scrofa [Grzywa 2010a]
- 0.00062 mM for 1-aminopentyl(phenethylcarbamothioyl)phosphinic acid (at 37°C in 100 mM Tris-HCl, pH 7.5); Rattus norvegicus [Grzywa 2010a]
- 0.00064 mM for 1-amino-3-phenylpropyl(4-methoxybenzylcarbamothioyl)phosphinic acid (at 37°C in 100 mM Tris-HCl, pH 7.5); Homo sapiens [Grzywa 2010a]
- 0.00064 mM for 1-aminopentyl(4-methoxybenzylcarbamothioyl)phosphinic acid (at 37°C in 100 mM Tris-HCl, pH 7.5); Homo sapiens [Grzywa 2010a]
- 0.00066 mM for (1-amino-2-phenylethyl)(1-hydroxy-3-phenylpropyl)phosphinic acid (at 37°C in 100 mM Tris-HCl, pH 7.5); Sus scrofa [Grzywa 2010a]
- 0.00068 mM for 1-aminobutyl(4-methoxybenzylcarbamothioyl)phosphinic acid; Homo sapiens [Zhang 2008b]
- 0.00068 mM for 1-aminobutyl(4-methoxybenzylcarbamothioyl)phosphinic acid (in sodium phosphate buffer (pH 7.2), at 25°C); Sus scrofa [Grzywa 2008]
- 0.00071 mM for 1-aminopentyl(phenethylcarbamothioyl)phosphinic acid (at 37°C in 100 mM Tris-HCl, pH 7.5); Homo sapiens [Grzywa 2010a]
- 0.00071 mM for [amino(phenyl)methyl](1-amino-3-phenylpropyl)phosphinic acid; Homo sapiens [Zhang 2008b]
- 0.00073 mM for 1-aminohexyl(phenethylcarbamothioyl)phosphinic acid (in sodium phosphate buffer (pH 7.2), at 25°C); Sus scrofa [Grzywa 2008]
- 0.00073 mM for 1-aminopentyl(phenethylcarbamothioyl)phosphinic acid; Homo sapiens [Zhang 2008b]
- 0.00073 mM for [amino(phenyl)methyl](1-hydroxy-3-phenylpropyl)phosphinic acid (at 37°C in 100 mM Tris-HCl, pH 7.5); Homo sapiens [Grzywa 2010a]
- 0.00077 mM for 1-aminopentyl(3-(methylthio)propylcarbamothioyl)phosphinic acid (at 37°C in 100 mM Tris-HCl, pH 7.5); Homo sapiens [Grzywa 2010a]
- 0.00083 mM for bis(1-amino-3-phenylpropyl)phosphinic acid; Homo sapiens [Zhang 2008b]
- 0.00086 mM for (1-aminopentyl)(1-hydroxy-2-phenylpropyl)phosphinic acid (at 37°C in 100 mM Tris-HCl, pH 7.5); Homo sapiens [Grzywa 2010a]
- 0.00087 mM for (1-aminoethyl)[hydroxy[4-(propan-2-yl)phenyl]methyl]phosphinic acid (at 37°C in 100 mM Tris-HCl, pH 7.5); Homo sapiens [Grzywa 2010a]
- 0.00092 mM for (1-amino-3-methylbutyl)(1-hydroxy-3-phenylpropyl)phosphinic acid (at 37°C in 100 mM Tris-HCl, pH 7.5); Rattus norvegicus [Grzywa 2010a]
- 0.00093 mM for (1-amino-2-phenylethyl)(1-hydroxy-3-phenylpropyl)phosphinic acid (at 37°C in 100 mM Tris-HCl, pH 7.5); Homo sapiens [Grzywa 2010a]
- 0.00093 mM for 1-amino-2-methylpropyl(benzylcarbamoyl)phosphinic acid; Homo sapiens [Zhang 2008b]
- 0.00095 mM for (1-aminobutyl)(1-hydroxy-2-phenylethyl)phosphinic acid (at 37°C in 100 mM Tris-HCl, pH 7.5); Sus scrofa [Grzywa 2010a]
- 0.00096 mM for 1-amino-3-methylbutyl(hexylcarbamothioyl)phosphinic acid (at 37°C in 100 mM Tris-HCl, pH 7.5); Homo sapiens [Grzywa 2010a]
- 0.001 mM for (1-amino-3-methylbutyl)(1-hydroxy-3-phenylpropyl)phosphinic acid; Homo sapiens [Zhang 2008b]
- 0.001 mM for (1-amino-3-methylbutyl)(1-hydroxy-3-phenylpropyl)phosphinic acid (at 37°C in 100 mM Tris-HCl, pH 7.5); Sus scrofa [Grzywa 2010a]
- 0.001 mM for 1-aminopentylphosphonic acid mono-(4-methylphenyl) ester (in sodium phosphate buffer (pH 7.2), at 25°C); Sus scrofa [Grzywa 2010b]
- 0.00105 mM for 1-aminopentyl(4-methoxybenzylcarbamothioyl)phosphinic acid (at 37°C in 100 mM Tris-HCl, pH 7.5); Rattus norvegicus [Grzywa 2010a]
- 0.0011 mM for (1-amino-2-methylpropyl)(1-hydroxy-3-phenylpropyl)phosphinic acid (at 37°C in 100 mM Tris-HCl, pH 7.5); Rattus norvegicus [Grzywa 2010a]
- 0.0011 mM for 1-aminopentyl(benzylcarbamothioyl)phosphinic acid (at 37°C in 100 mM Tris-HCl, pH 7.5); Rattus norvegicus [Grzywa 2010a]
- 0.0011 mM for 1-aminopropylphosphonic acid mono-(4-tert-butylphenyl) ester (in sodium phosphate buffer (pH 7.2), at 25°C); Sus scrofa [Grzywa 2010b]
- 0.00112 mM for 1-aminoethyl(4-methoxybenzylcarbamothioyl)phosphinic acid; Homo sapiens [Zhang 2008b]
- 0.00112 mM for 1-aminoethyl(4-methoxybenzylcarbamothioyl)phosphinic acid (in sodium phosphate buffer (pH 7.2), at 25°C); Sus scrofa [Grzywa 2008]
- 0.00118 mM for 1-amino-2-methylpropyl(hexylcarbamothioyl)phosphinic acid; Homo sapiens [Zhang 2008b]
- 0.00118 mM for 1-amino-2-methylpropyl(hexylcarbamothioyl)phosphinic acid (in sodium phosphate buffer (pH 7.2), at 25°C); Sus scrofa [Grzywa 2008]
- 0.0012 mM for (1-aminobutyl)(1-hydroxy-2-phenylethyl)phosphinic acid (at 37°C in 100 mM Tris-HCl, pH 7.5); Rattus norvegicus [Grzywa 2010a]
- 0.0012 mM for (1-aminoethyl)[hydroxy[4-(propan-2-yl)phenyl]methyl]phosphinic acid (at 37°C in 100 mM Tris-HCl, pH 7.5); Sus scrofa [Grzywa 2010a]
- 0.0012 mM for 1-amino-2-methylpropyl(hexylcarbamothioyl)phosphinic acid (at 37°C in 100 mM Tris-HCl, pH 7.5); Homo sapiens [Grzywa 2010a]
- 0.0012-0.0056 mM for beta-amino-alpha-hydroxyphenylbutanoic acid (i.e. AHPA, or AHPA-VAl, natural inhibitor isolated from Streptomyces neyagawaensis strain SL-387, IC50: 0.0012-0.0056 mM); Homo sapiens [Xu 2005]
- 0.00125 mM for 1-aminobutyl(benzylcarbamothioyl)phosphinic acid (at 37°C in 100 mM Tris-HCl, pH 7.5); Homo sapiens [Grzywa 2010a]
- 0.0013 mM for (1-aminopropyl)(1-hydroxy-3-phenylpropyl)phosphinic acid (at 37°C in 100 mM Tris-HCl, pH 7.5); Sus scrofa [Grzywa 2010a]
- 0.0013 mM for 1-amino-3-phenylpropyl(benzylcarbamothioyl)phosphinic acid (at 37°C in 100 mM Tris-HCl, pH 7.5); Homo sapiens [Grzywa 2010a]
- 0.00135 mM for 1-amino-3-phenylpropyl(propylcarbamothioyl)phosphinic acid (at 37°C in 100 mM Tris-HCl, pH 7.5); Rattus norvegicus [Grzywa 2010a]
- 0.00135 mM for 1-aminobutyl(phenethylcarbamothioyl)phosphinic acid (at 37°C in 100 mM Tris-HCl, pH 7.5); Sus scrofa [Grzywa 2010a]
- 0.0014 mM for 1-amino-3-methylbutyl(hexylcarbamothioyl)phosphinic acid (at 37°C in 100 mM Tris-HCl, pH 7.5); Sus scrofa [Grzywa 2010a]
- 0.0014 mM for 1-aminopentylphosphonic acid mono-(3,4-dimethylphenyl) ester (in sodium phosphate buffer (pH 7.2), at 25°C); Sus scrofa [Grzywa 2010b]
- 0.00145 mM for 1-amino-3-phenylpropyl(propylcarbamothioyl)phosphinic acid (at 37°C in 100 mM Tris-HCl, pH 7.5); Sus scrofa [Grzywa 2010a]
- 0.00145 mM for 1-aminobutyl(3-(methylthio)propylcarbamothioyl)phosphinic acid (at 37°C in 100 mM Tris-HCl, pH 7.5); Homo sapiens, Rattus norvegicus [Grzywa 2010a]
- 0.0015 mM for 1-aminopentyl(benzylcarbamothioyl)phosphinic acid (at 37°C in 100 mM Tris-HCl, pH 7.5); Homo sapiens [Grzywa 2010a]
- 0.0015 mM for [amino(phenyl)methyl][hydroxy(phenyl)methyl]phosphinic acid (at 37°C in 100 mM Tris-HCl, pH 7.5); Homo sapiens [Grzywa 2010a]
- 0.00155 mM for 1-amino-3-phenylpropyl(3-(methylthio)propylcarbamothioyl)phosphinic acid (at 37°C in 100 mM Tris-HCl, pH 7.5); Sus scrofa [Grzywa 2010a]
- 0.0016 mM for (1-amino-2-phenylethyl)(1-hydroxy-3-phenylpropyl)phosphinic acid (at 37°C in 100 mM Tris-HCl, pH 7.5); Rattus norvegicus [Grzywa 2010a]
- 0.0016 mM for 1-aminobutyl(benzylcarbamothioyl)phosphinic acid (at 37°C in 100 mM Tris-HCl, pH 7.5); Sus scrofa [Grzywa 2010a]
- 0.0016 mM for 1-aminopropyl(3-(methylthio)propylcarbamothioyl)phosphinic acid (at 37°C in 100 mM Tris-HCl, pH 7.5); Homo sapiens [Grzywa 2010a]
- 0.00165 mM for 1-amino-3-phenylpropyl(3-(methylthio)propylcarbamothioyl)phosphinic acid (at 37°C in 100 mM Tris-HCl, pH 7.5); Rattus norvegicus [Grzywa 2010a]
- 0.00165 mM for 1-aminopropyl(3-(methylthio)propylcarbamothioyl)phosphinic acid (at 37°C in 100 mM Tris-HCl, pH 7.5); Sus scrofa [Grzywa 2010a]
- 0.00166 mM for (1-amino-3-phenylpropyl)phosphonic acid (pH 7.5, 37°C); Neisseria meningitidis [Weglarz-Tomczak 2013]
- 0.0017 mM for 1-amino-2-methylpropyl(hexylcarbamothioyl)phosphinic acid (at 37°C in 100 mM Tris-HCl, pH 7.5); Sus scrofa [Grzywa 2010a]
- 0.0017 mM for 1-amino-3-methylbutyl(hexylcarbamothioyl)phosphinic acid (at 37°C in 100 mM Tris-HCl, pH 7.5); Rattus norvegicus [Grzywa 2010a]
- 0.0018 mM for N-{(3S)-1-[2-(hydroxyamino)-2-oxoethyl]-2,6-dioxopiperidin-3-yl}phenylalaninamide (in 50 mM PBS buffer, pH 7.2, at 37°C); Sus scrofa [Li 2010]
- 0.0019 mM for 1-amino-2-methylpropyl(isobutylcarbamothioyl)phosphinic acid; Homo sapiens [Zhang 2008b]
- 0.0019 mM for 1-amino-2-methylpropyl(isobutylcarbamothioyl)phosphinic acid (in sodium phosphate buffer (pH 7.2), at 25°C); Sus scrofa [Grzywa 2008]
- 0.0019 mM for 1-amino-3-phenylpropylphosphonic acid mono-(4-tert-butylphenyl) ester (in sodium phosphate buffer (pH 7.2), at 25°C); Sus scrofa [Grzywa 2010b]
- 0.0019 mM for 1-aminoethyl(benzylcarbamothioyl)phosphinic acid (at 37°C in 100 mM Tris-HCl, pH 7.5); Sus scrofa [Grzywa 2010a]
- 0.00191 mM for (1-amino-3-phenylpropyl)phosphinic acid (pH 7.5, 37°C); Neisseria meningitidis [Weglarz-Tomczak 2013]
- 0.00191 mM for (1-amino-4-carbamimidamidobutyl)phosphonic acid (pH 7.5, 37°C); Neisseria meningitidis [Weglarz-Tomczak 2013]
- 0.00195 mM for 1-aminobutyl(3-(methylthio)propylcarbamothioyl)phosphinic acid (at 37°C in 100 mM Tris-HCl, pH 7.5); Sus scrofa [Grzywa 2010a]
- 0.002 mM for (1-aminobutyl)(1-hydroxy-2-phenylethyl)phosphinic acid (at 37°C in 100 mM Tris-HCl, pH 7.5); Homo sapiens [Grzywa 2010a]
- 0.002 mM for actinonin (IC50: 0.002 mM, specific inhibitor); Sus scrofa [Turner 2004]
- 0.0021 mM for 1-aminobutyl(benzylcarbamothioyl)phosphinic acid (at 37°C in 100 mM Tris-HCl, pH 7.5); Rattus norvegicus [Grzywa 2010a]
- 0.0021 mM for bestatin (in sodium phosphate buffer (pH 7.2), at 25°C); Sus scrofa [Grzywa 2008]
- 0.00215 mM for 1-aminobutyl(4-methoxyphenethylcarbamothioyl)phosphinic acid (at 37°C in 100 mM Tris-HCl, pH 7.5); Homo sapiens, Sus scrofa [Grzywa 2010a]
- 0.0022 mM for 1-amino-3-phenylpropylphosphonic acid mono-(3,4-dimethylphenyl) ester (in sodium phosphate buffer (pH 7.2), at 25°C); Sus scrofa [Grzywa 2010b]
- 0.0022 mM for 1-aminoethyl(benzylcarbamothioyl)phosphinic acid (at 37°C in 100 mM Tris-HCl, pH 7.5); Homo sapiens [Grzywa 2010a]
- 0.0022 mM for [amino(phenyl)methyl](1-hydroxy-3-phenylpropyl)phosphinic acid (at 37°C in 100 mM Tris-HCl, pH 7.5); Rattus norvegicus [Grzywa 2010a]
- 0.00228 mM for 1-aminobutyl(phenethylcarbamothioyl)phosphinic acid; Homo sapiens [Zhang 2008b]
- 0.00228 mM for 1-aminobutyl(phenethylcarbamothioyl)phosphinic acid (in sodium phosphate buffer (pH 7.2), at 25°C); Sus scrofa [Grzywa 2008]
- 0.0023 mM for 1-amino-3-phenylpropyl(benzylcarbamothioyl)phosphinic acid (at 37°C in 100 mM Tris-HCl, pH 7.5); Sus scrofa [Grzywa 2010a]
- 0.0024 mM for (1-aminopropyl)(1-hydroxy-3-phenylpropyl)phosphinic acid (at 37°C in 100 mM Tris-HCl, pH 7.5); Rattus norvegicus [Grzywa 2010a]
- 0.0024 mM for bestatin (in 50 mM PBS buffer, pH 7.2, at 37°C); Sus scrofa [Li 2010]
- 0.0024 mM for bestatin (pH 7.2, 37°C); Sus scrofa [Li 2007]
- 0.00245 mM for 1-aminobutyl(4-methoxyphenethylcarbamothioyl)phosphinic acid (at 37°C in 100 mM Tris-HCl, pH 7.5); Rattus norvegicus [Grzywa 2010a]
- 0.00245 mM for 1-aminoethyl(3-(methylthio)propylcarbamothioyl)phosphinic acid (at 37°C in 100 mM Tris-HCl, pH 7.5); Sus scrofa [Grzywa 2010a]
- 0.0025 mM for 1-amino-3-phenylpropyl(benzylcarbamothioyl)phosphinic acid (at 37°C in 100 mM Tris-HCl, pH 7.5); Rattus norvegicus [Grzywa 2010a]
- 0.0025 mM for 1-aminopropyl(3-(methylthio)propylcarbamothioyl)phosphinic acid (at 37°C in 100 mM Tris-HCl, pH 7.5); Rattus norvegicus [Grzywa 2010a]
- 0.00252 mM for 1-aminoethyl(3-(methylthio)propylcarbamothioyl)phosphinic acid (at 37°C in 100 mM Tris-HCl, pH 7.5); Homo sapiens [Grzywa 2010a]
- 0.00255 mM for 1-aminobutyl(phenethylcarbamothioyl)phosphinic acid (at 37°C in 100 mM Tris-HCl, pH 7.5); Rattus norvegicus [Grzywa 2010a]
- 0.00265 mM for 1-amino-3-phenylpropyl(4-methoxybenzylcarbamothioyl)phosphinic acid (at 37°C in 100 mM Tris-HCl, pH 7.5); Rattus norvegicus, Sus scrofa [Grzywa 2010a]
- 0.0028 mM for 1-amino-3-methylbutyl(benzylcarbamothioyl)phosphinic acid (at 37°C in 100 mM Tris-HCl, pH 7.5); Sus scrofa [Grzywa 2010a]
- 0.0029 mM for 1-amino-3-phenylpropylphosphonic acid mono-(4-methoxyphenyl) ester (in sodium phosphate buffer (pH 7.2), at 25°C); Sus scrofa [Grzywa 2010b]
- 0.003 mM for (1-amino-3-methylbutyl)(1-hydroxypentyl)phosphinic acid; Homo sapiens [Zhang 2008b]
- 0.003 mM for 1-aminopropylphosphonic acid mono-(3,4-dimethylphenyl) ester (in sodium phosphate buffer (pH 7.2), at 25°C); Sus scrofa [Grzywa 2010b]
- 0.003 mM for bestatin (in 50 mM PBS buffer, pH 7.2, at 37°C); Sus scrofa [Yang 2009]
- 0.0031 mM for actinonin (IC50 is 0.0031 mM); Homo sapiens [Cowburn 2006]
- 0.0031 mM for bestatin; Homo sapiens [Shang 2009]
- 0.0031 mM for N-((3S)-1-[2-(hydroxyamino)-2-oxoethyl]-2,6-dioxopiperidin-3-yl)-3,4,5-trimethoxybenzamide (pH 7.2, 37°C); Sus scrofa [Li 2007]
- 0.0031 mM for N-[(3S)-1-[2-(hydroxyamino)-2-oxoethyl]-2,6-dioxopiperidin-3-yl]-3,4,5-trimethoxybenzamide; Homo sapiens [Zhang 2008b]
- 0.0031 mM for N-[(3S)-1-[2-(hydroxyamino)-2-oxoethyl]-2,6-dioxopiperidin-3-yl]-3,4,5-trimethoxybenzamide (in 50 mM PBS buffer, pH 7.2, at 37°C); Sus scrofa [Li 2010]
- 0.0031 mM for puromycin (IC50: 0.0031 mM, kidney enzyme); Homo sapiens [Lendeckel 2004]
- 0.00329 mM for N-[[(1-amino-3-phenylpropyl)(hydroxy)phosphoryl]methy]tyrosine (pH 7.5, 37°C); Neisseria meningitidis [Weglarz-Tomczak 2013]
- 0.00345 mM for 1-aminoethyl(3-(methylthio)propylcarbamothioyl)phosphinic acid (at 37°C in 100 mM Tris-HCl, pH 7.5); Rattus norvegicus [Grzywa 2010a]
- 0.0035 mM for (1-aminoethyl)[hydroxy[4-(propan-2-yl)phenyl]methyl]phosphinic acid (at 37°C in 100 mM Tris-HCl, pH 7.5); Rattus norvegicus [Grzywa 2010a]
- 0.0035 mM for bestatin; Sus scrofa [Albrecht 2006]
- 0.0036 mM for 1-aminobutyl(phenethylcarbamothioyl)phosphinic acid (at 37°C in 100 mM Tris-HCl, pH 7.5); Homo sapiens [Grzywa 2010a]
- 0.0036 mM for bestatin (in 0.05 mM PBS, pH 7.2, at 37°C); Sus scrofa [Liu 2009a]
- 0.004 mM for (1-amino-3-methylbutyl)[amino(phenyl)methyl]phosphinic acid; Homo sapiens [Zhang 2008b]
- 0.0042 mM for 1-amino-3-methylbutyl(phenethylcarbamothioyl)phosphinic acid (at 37°C in 100 mM Tris-HCl, pH 7.5); Sus scrofa [Grzywa 2010a]
- 0.0042 mM for 1-aminoethyl(phenethylcarbamothioyl)phosphinic acid; Homo sapiens [Zhang 2008b]
- 0.0042 mM for 1-aminoethyl(phenethylcarbamothioyl)phosphinic acid (in sodium phosphate buffer (pH 7.2), at 25°C); Sus scrofa [Grzywa 2008]
- 0.0044 mM for [amino(phenyl)methyl](1-hydroxy-3-methylbutyl)phosphinic acid (at 37°C in 100 mM Tris-HCl, pH 7.5); Homo sapiens [Grzywa 2010a]
- 0.0047 mM for [amino(phenyl)methyl](1-hydroxy-3-methylbutyl)phosphinic acid (at 37°C in 100 mM Tris-HCl, pH 7.5); Rattus norvegicus [Grzywa 2010a]
- 0.0048 mM for 1-amino-2-methylpropyl(isobutylcarbamothioyl)phosphinic acid (at 37°C in 100 mM Tris-HCl, pH 7.5); Sus scrofa [Grzywa 2010a]
- 0.0048 mM for 1-aminohexylphosphonic acid monophenyl ester (in sodium phosphate buffer (pH 7.2), at 25°C); Sus scrofa [Grzywa 2010b]
- 0.005 mM for 1-amino-3-phenylpropylphosphonic acid mono-(2,3,5-trimethylphenyl) ester (in sodium phosphate buffer (pH 7.2), at 25°C); Sus scrofa [Grzywa 2010b]
- 0.00505 mM for 1-amino-2-methylpropyl(hexylcarbamothioyl)phosphinic acid (at 37°C in 100 mM Tris-HCl, pH 7.5); Rattus norvegicus [Grzywa 2010a]
- 0.0051 mM for 1-amino-3-methylbutyl(benzylcarbamothioyl)phosphinic acid (at 37°C in 100 mM Tris-HCl, pH 7.5); Rattus norvegicus [Grzywa 2010a]
- 0.0052 mM for 1-aminoethyl(phenethylcarbamothioyl)phosphinic acid (at 37°C in 100 mM Tris-HCl, pH 7.5); Sus scrofa [Grzywa 2010a]
- 0.0052 mM for methyl N-[[(3S)-2,6-dioxo-3-[[(3,4,5-trimethoxyphenyl)carbonyl]amino]piperidin-1-yl]acetyl]histidinate; Homo sapiens [Zhang 2008b]
- 0.0052 mM for N-((3S)-1-[2-(methylhistidinyl)-2-oxoethyl]-2,6-dioxopiperidin-3-yl)-3,4,5-trimethoxybenzamide (pH 7.2, 37°C); Sus scrofa [Li 2007]
- 0.0053 mM for N-{(3S)-1-[2-(hydroxyamino)-2-oxoethyl]-2,6-dioxopiperidin-3-yl}leucinamide (in 50 mM PBS buffer, pH 7.2, at 37°C); Sus scrofa [Li 2010]
- 0.0054 mM for 1-amino-3-methylbutyl(phenethylcarbamothioyl)phosphinic acid (at 37°C in 100 mM Tris-HCl, pH 7.5); Rattus norvegicus [Grzywa 2010a]
- 0.0056 mM for 1-aminopentylphosphonic acid monophenyl ester (in sodium phosphate buffer (pH 7.2), at 25°C); Sus scrofa [Grzywa 2010b]
- 0.0058 mM for (1-aminopentyl)[hydroxy(4-hydroxyphenyl)methyl]phosphinic acid (at 37°C in 100 mM Tris-HCl, pH 7.5); Sus scrofa [Grzywa 2010a]
- 0.0058 mM for 1-aminoethyl(phenethylcarbamothioyl)phosphinic acid (at 37°C in 100 mM Tris-HCl, pH 7.5); Homo sapiens [Grzywa 2010a]
- 0.0061 mM for 1-amino-3-phenylpropylphosphonic acid monophenyl ester (in sodium phosphate buffer (pH 7.2), at 25°C); Sus scrofa [Grzywa 2010b]
- 0.0062 mM for (1-aminopentyl)[hydroxy(4-hydroxyphenyl)methyl]phosphinic acid (at 37°C in 100 mM Tris-HCl, pH 7.5); Rattus norvegicus [Grzywa 2010a]
- 0.0063 mM for 1-amino-3-phenylpropylphosphonic acid mono-(4-(1,1,3,3-tetramethyl)butylphenyl) ester (in sodium phosphate buffer (pH 7.2), at 25°C); Sus scrofa [Grzywa 2010b]
- 0.0063 mM for bestatin (in 50 mM PBS, pH 7.2, at 37°C); Sus scrofa [Li 2008]
- 0.007 mM for 1-aminopropylphosphonic acid mono-(4-methylphenyl) ester (in sodium phosphate buffer (pH 7.2), at 25°C); Sus scrofa [Grzywa 2010b]
- 0.007-0.0169 mM for bestatin (narural competitive inhibitor, inhibits enzyme activity, but not chemotactic activity, IC50: 0.007-0.0169 mM); Homo sapiens [Xu 2005]
- 0.007-0.018 mM for psammaplin A (natural inhibitor isolated from a marine sponge, non-competitive, highly cytotoxic, IC50: 0.007-0.018 mM, overview); Homo sapiens [Xu 2005]
- 0.0071 mM for (S)-2-((S)-2-((2R,3S)-2-amino-3-hydroxy-3-(4-nitrophenyl)-propanamido)-3-phenylpropanamido)-3-phenylpropanoic acid (in 50 mM PBS buffer, pH 7.2, at 37°C); Sus scrofa [Yang 2009]
- 0.0073 mM for betulinic acid (natural inhibitor isolated from birch tree, IC50: 0.0073 mM, a selectively apoptosis-inducing agent, overview); Homo sapiens [Xu 2005]
- 0.0073 mM for N-{(3S)-1-[2-(hydroxyamino)-2-oxoethyl]-2,6-dioxopiperidin-3-yl}tyrosinamide (in 50 mM PBS buffer, pH 7.2, at 37°C); Sus scrofa [Li 2010]
- 0.0076 mM for amastatin (IC50: 7.6 microM); Bombyx mori [Hua 1998]
- 0.0076 mM for amastatin (isozyme APN4: IC50 is 0.0076 mM, inhibits also isozyme APN1); Bombyx mori [Adang 2004]
- 0.0082 mM for 1-amino-2-phenylethylphosphonic acid monophenyl ester (in sodium phosphate buffer (pH 7.2), at 25°C); Sus scrofa [Grzywa 2010b]
- 0.0082 mM for 1-amino-3-methylbutyl(benzylcarbamothioyl)phosphinic acid (at 37°C in 100 mM Tris-HCl, pH 7.5); Homo sapiens [Grzywa 2010a]
- 0.0082 mM for 1-aminoethylphosphonic acid mono-(4-tert-butylphenyl) ester (in sodium phosphate buffer (pH 7.2), at 25°C); Sus scrofa [Grzywa 2010b]
- 0.0083 mM for 1-aminoethylphosphonic acid mono-(4-ethylphenyl) ester (in sodium phosphate buffer (pH 7.2), at 25°C); Sus scrofa [Grzywa 2010b]
- 0.0085 mM for bestatin (in phosphate sodium buffer (pH 7.2, 50 mM), at 37°C); Homo sapiens [Li 2009c]
- 0.0086 mM for L-lysyl-N1-[(2R)-2-amino-3-phenylpropyl]-L-cysteinamide hydrochloride; Homo sapiens [Shang 2009]
- 0.0087 mM for 1-aminoethyl(phenethylcarbamothioyl)phosphinic acid (at 37°C in 100 mM Tris-HCl, pH 7.5); Rattus norvegicus [Grzywa 2010a]
- 0.0088 mM for L-methionyl-N-[(2R)-2-amino-3-phenylpropyl]-L-phenylalaninamide hydrochloride; Homo sapiens [Shang 2009]
- 0.00895 mM for 1-amino-2-methylpropyl(isobutylcarbamothioyl)phosphinic acid (at 37°C in 100 mM Tris-HCl, pH 7.5); Rattus norvegicus [Grzywa 2010a]
- 0.0092 mM for N-{(3S)-1-[2-(hydroxyamino)-2-oxoethyl]-2,6-dioxopiperidin-3-yl}isoleucinamide (in 50 mM PBS buffer, pH 7.2, at 37°C); Sus scrofa [Li 2010]
- 0.0093 mM for (1-aminopentyl)[hydroxy(4-hydroxyphenyl)methyl]phosphinic acid (at 37°C in 100 mM Tris-HCl, pH 7.5); Homo sapiens [Grzywa 2010a]
- 0.0093 mM for 1-amino-2-methylbutylphosphonic acid monophenyl ester (in sodium phosphate buffer (pH 7.2), at 25°C); Sus scrofa [Grzywa 2010b]
- 0.0094 mM for N-{(3S)-1-[2-(hydroxyamino)-2-oxoethyl]-2,6-dioxopiperidin-3-yl}glycinamide (in 50 mM PBS buffer, pH 7.2, at 37°C); Sus scrofa [Li 2010]
- 0.0094 mM for N-{(3S)-1-[2-(hydroxyamino)-2-oxoethyl]-2,6-dioxopiperidin-3-yl}lysinamide (in 50 mM PBS buffer, pH 7.2, at 37°C); Sus scrofa [Li 2010]
- 0.0097 mM for (S)-2-amino-N-((S)-1-(2-(hydroxyamino)-2-oxoethyl)-2,6-dioxopiperidin-3-yl)-2-((R)-pyrrolidin-2-yl)acetamide (in 50 mM PBS buffer, pH 7.2, at 37°C); Sus scrofa [Li 2010]
- 0.0098 mM for L-phenylalanyl-N1-[(2R)-2-amino-3-phenylpropyl]-L-cysteinamide hydrochloride; Homo sapiens [Shang 2009]
- 0.01 mM for bestatin (IC50 is 0.01 mM); Homo sapiens [Cowburn 2006]
- 0.01015 mM for 1-amino-2-methylpropyl(methylcarbamothioyl)phosphinic acid (at 37°C in 100 mM Tris-HCl, pH 7.5); Sus scrofa [Grzywa 2010a]
- 0.0103 mM for L-cysteinyl-N1-[(2R)-2-amino-3-phenylpropyl]-L-cysteinamide hydrochloride; Homo sapiens [Shang 2009]
- 0.01056 mM for 1-amino-3-methylbutyl(methylcarbamothioyl)phosphinic acid; Homo sapiens [Zhang 2008b]
- 0.01056 mM for 1-amino-3-methylbutyl(methylcarbamothioyl)phosphinic acid (in sodium phosphate buffer (pH 7.2), at 25°C); Sus scrofa [Grzywa 2008]
- 0.0108 mM for 1-amino-3-methylbutyl(methylcarbamothioyl)phosphinic acid (at 37°C in 100 mM Tris-HCl, pH 7.5); Rattus norvegicus [Grzywa 2010a]
- 0.0109 mM for N-{(3S)-1-[2-(hydroxyamino)-2-oxoethyl]-2,6-dioxopiperidin-3-yl}alaninamide (in 50 mM PBS buffer, pH 7.2, at 37°C); Sus scrofa [Li 2010]
- 0.011 mM for methyl N-[[(3S)-2,6-dioxo-3-[[(3,4,5-trimethoxyphenyl)carbonyl]amino]piperidin-1-yl]acetyl]-D-phenylalaninate; Homo sapiens [Zhang 2008b]
- 0.0111 mM for N4-butyl-2-cinnamamido-N1-hydroxysuccinamide (in 0.05 mM PBS, pH 7.2, at 37°C); Sus scrofa [Liu 2009a]
- 0.0113 mM for [(3S)-2,6-dioxo-3-(tyrosylamino)piperidin-1-yl]acetic acid (in 50 mM PBS buffer, pH 7.2, at 37°C); Sus scrofa [Li 2010]
- 0.0114 mM for 1-amino-3-phenylpropyl(4-(ethoxycarbonyl)benzylcarbamothioyl)phosphinic acid (at 37°C in 100 mM Tris-HCl, pH 7.5); Homo sapiens [Grzywa 2010a]
- 0.012 mM for 1,10-phenanthroline (pH 7.4, 37°C, presence of 0.05 mM EDTA); Homo sapiens [Vanderheyden 2006]
- 0.012 mM for [amino(phenyl)methyl](1-hydroxy-3-methylbutyl)phosphinic acid; Homo sapiens [Zhang 2008b]
- 0.012 mM for [amino(phenyl)methyl](1-hydroxy-3-methylbutyl)phosphinic acid (at 37°C in 100 mM Tris-HCl, pH 7.5); Sus scrofa [Grzywa 2010a]
- 0.0125 mM for N-{(3S)-1-[2-(hydroxyamino)-2-oxoethyl]-2,6-dioxopiperidin-3-yl}valinamide (in 50 mM PBS buffer, pH 7.2, at 37°C); Sus scrofa [Li 2010]
- 0.013 mM for 1-amino-3-phenylpropylphosphonic acid mono-(4-ethylphenyl) ester (in sodium phosphate buffer (pH 7.2), at 25°C); Sus scrofa [Grzywa 2010b]
- 0.0131 mM for bestatin (in 50 mM PBS, pH 7.2 at 37°C); Sus scrofa [Li 2009a, Li 2009b]
- 0.0132 mM for [(3S)-3-{[(2S)-2-amino-2-(pyrrolidin-2-yl)acetyl]amino}-2,6-dioxopiperidin-1-yl]acetic acid (in 50 mM PBS buffer, pH 7.2, at 37°C); Sus scrofa [Li 2010]
- 0.0132 mM for N6-[(benzyloxy)carbonyl]-N2-(2,4-dichlorobenzoyl)-N1-hydroxy-L-lysinamide (in 50 mM PBS, pH 7.2, at 37°C); Sus scrofa [Wang 2008]
- 0.0132 mM for N6-[(benzyloxy)carbonyl]-N2-[(2,4-dichlorophenyl)carbonyl]-N-hydroxy-L-lysinamide; Homo sapiens [Zhang 2008b]
- 0.014 mM for 1-amino-2-methylpropylphosphonic acid monophenyl ester (in sodium phosphate buffer (pH 7.2), at 25°C); Sus scrofa [Grzywa 2010b]
- 0.014 mM for 1-aminoethylphosphonic acid mono-(2,3,5-trimethylphenyl) ester (in sodium phosphate buffer (pH 7.2), at 25°C); Sus scrofa [Grzywa 2010b]
- 0.0141 mM for [(3S)-3-(lysylamino)-2,6-dioxopiperidin-1-yl]acetic acid (in 50 mM PBS buffer, pH 7.2, at 37°C); Sus scrofa [Li 2010]
- 0.0146 mM for 1-amino-2-methylpropyl(methylcarbamothioyl)phosphinic acid (at 37°C in 100 mM Tris-HCl, pH 7.5); Homo sapiens [Grzywa 2010a]
- 0.0148 mM for L-isoleucyl-N1-[(2R)-2-amino-3-phenylpropyl]-L-cysteinamide hydrochloride; Homo sapiens [Shang 2009]
- 0.015 mM for 1-amino-3-phenylpropylphosphonic acid mono-(2,5-dimethylphenyl) ester (in sodium phosphate buffer (pH 7.2), at 25°C); Sus scrofa [Grzywa 2010b]
- 0.0152 mM for [amino(phenyl)methyl](1-hydroxyethyl)phosphinic acid (at 37°C in 100 mM Tris-HCl, pH 7.5); Rattus norvegicus [Grzywa 2010a]
- 0.01535 mM for 1-amino-2-methylpropyl(isobutylcarbamothioyl)phosphinic acid (at 37°C in 100 mM Tris-HCl, pH 7.5); Homo sapiens [Grzywa 2010a]
- 0.0154 mM for [(3S)-3-(glycylamino)-2,6-dioxopiperidin-1-yl]acetic acid (in 50 mM PBS buffer, pH 7.2, at 37°C); Sus scrofa [Li 2010]
- 0.0155 mM for bestatin (in 50 mM PBS, pH 7.2, at 37°C); Sus scrofa [Wang 2008]
- 0.0155 mM for L-phenylalanyl-N-[(2R)-2-amino-3-phenylpropyl]-L-phenylalaninamide; Homo sapiens [Shang 2009]
- 0.0155 mM for L-phenylalanyl-N-[(2R)-2-amino-3-phenylpropyl]-L-phenylalaninamide hydrochloride (in 50 mM PBS, pH 7.2, at 37°C); Sus scrofa [Shang 2008b]
- 0.0158 mM for [(3S)-2,6-dioxo-3-(valylamino)piperidin-1-yl]acetic acid (in 50 mM PBS buffer, pH 7.2, at 37°C); Sus scrofa [Li 2010]
- 0.016-0.053 mM for L-iso-glutamine inhibitors (diverse derivatives, IC50 of 0.016-0.053 mM); Homo sapiens [Xu 2005]
- 0.0161 mM for 6-oxidanyl-6-oxidanylidene-N-[(3,4,5-trimethoxyphenyl)carbonyl]-L-norleucyl-N-hydroxyglycinamide; Homo sapiens [Zhang 2008b]
- 0.0165 mM for L-methionyl-N1-[(2R)-2-amino-3-phenylpropyl]-L-cysteinamide hydrochloride; Homo sapiens [Shang 2009]
- 0.0166 mM for [(3S)-3-(isoleucylamino)-2,6-dioxopiperidin-1-yl]acetic acid (in 50 mM PBS buffer, pH 7.2, at 37°C); Sus scrofa [Li 2010]
- 0.0169 mM for [(3S)-2,6-dioxo-3-(phenylalanylamino)piperidin-1-yl]acetic acid (in 50 mM PBS buffer, pH 7.2, at 37°C); Sus scrofa [Li 2010]
- 0.0169 mM for bestatin; Homo sapiens [Zhang 2008b]
- 0.0169 mM for ethyl [(3S)-2,6-dioxo-3-(tyrosylamino)piperidin-1-yl]acetate (in 50 mM PBS buffer, pH 7.2, at 37°C); Sus scrofa [Li 2010]
- 0.017 mM for (1-aminobutyl)[amino(phenyl)methyl]phosphinic acid; Homo sapiens [Zhang 2008b]
- 0.0174 mM for 2-cinnamamido-N1-hydroxy-N4-pentylsuccinamide (in 0.05 mM PBS, pH 7.2, at 37°C); Sus scrofa [Liu 2009a]
- 0.018 mM for (2E,2'E)-N,N'-[disulfanediyldi(ethane-2,1-diyl)]bis[3-(3-bromo-4-hydroxyphenyl)-2-(hydroxyimino)propanamide] (PsA, isolated from a marine sponge, inhibits the enzyme non-competitively and suppresses angiogenesis in vitro, IC50 is 0.018 mM); Sus scrofa [Shim 2004]
- 0.0181 mM for 2-cinnamamido-N4-hexyl-N1-hydroxysuccinamide (in 0.05 mM PBS, pH 7.2, at 37°C); Sus scrofa [Liu 2009a]
- 0.0182 mM for [amino(phenyl)methyl](1-hydroxyethyl)phosphinic acid (at 37°C in 100 mM Tris-HCl, pH 7.5); Homo sapiens [Grzywa 2010a]
- 0.0185 mM for 2-cinnamamido-N1-hydroxy-N4-octylsuccinamide (in 0.05 mM PBS, pH 7.2, at 37°C); Sus scrofa [Liu 2009a]
- 0.0189 mM for 2-([[(3S)-2,6-dioxo-3-[[(3,4,5-trimethoxyphenyl)carbonyl]amino]piperidin-1-yl]acetyl]amino)propaneperoxoic acid; Homo sapiens [Zhang 2008b]
- 0.0189 mM for ethyl [(3S)-3-(histidylamino)-2,6-dioxopiperidin-1-yl]acetate (in 50 mM PBS buffer, pH 7.2, at 37°C); Sus scrofa [Li 2010]
- 0.02 mM for (1-aminohexyl)((2-(methoxycarbonyl)benzyl)carbamothioyl)phosphinic acid (IC50 above 0.02 mM, at 37°C in 100 mM Tris-HCl, pH 7.5); Homo sapiens, Rattus norvegicus, Sus scrofa [Grzywa 2010a]
- 0.02 mM for 1-amino-3-methylbutyl(2-(methoxycarbonyl)benzylcarbamothioyl)phosphinic acid (IC50 above 0.02 mM, at 37°C in 100 mM Tris-HCl, pH 7.5); Homo sapiens, Rattus norvegicus, Sus scrofa [Grzywa 2010a]
- 0.02 mM for 1-amino-3-methylbutyl(methylcarbamothioyl)phosphinic acid (IC50 above 0.02 mM, at 37°C in 100 mM Tris-HCl, pH 7.5); Homo sapiens, Sus scrofa [Grzywa 2010a]
- 0.02 mM for 1-amino-3-methylbutyl(phenethylcarbamothioyl)phosphinic acid (IC50 above 0.02 mM, at 37°C in 100 mM Tris-HCl, pH 7.5); Homo sapiens [Grzywa 2010a]
- 0.02 mM for 1-amino-3-phenylpropyl(4-(ethoxycarbonyl)benzylcarbamothioyl)phosphinic acid (IC50 above 0.02 mM, at 37°C in 100 mM Tris-HCl, pH 7.5); Rattus norvegicus, Sus scrofa [Grzywa 2010a]
- 0.02 mM for 1-aminobutyl(2-(methoxycarbonyl)phenethylcarbamothioyl)phosphinic acid (IC50 above 0.02 mM, at 37°C in 100 mM Tris-HCl, pH 7.5); Homo sapiens, Rattus norvegicus, Sus scrofa [Grzywa 2010a]
- 0.02 mM for 1-aminobutyl(4-(ethoxycarbonyl)phenethylcarbamothioyl)phosphinic acid (IC50 above 0.02 mM, at 37°C in 100 mM Tris-HCl, pH 7.5); Homo sapiens, Rattus norvegicus, Sus scrofa [Grzywa 2010a]
- 0.02 mM for 1-aminoethyl(4-(ethoxycarbonyl)benzylcarbamothioyl)phosphinic acid (IC50 above 0.02 mM, at 37°C in 100 mM Tris-HCl, pH 7.5); Homo sapiens, Rattus norvegicus, Sus scrofa [Grzywa 2010a]
- 0.02 mM for 1-aminoethyl(4-methoxybenzylcarbamothioyl)phosphinic acid (IC50 above 0.02 mM, at 37°C in 100 mM Tris-HCl, pH 7.5); Homo sapiens, Rattus norvegicus, Sus scrofa [Grzywa 2010a]
- 0.02 mM for 1-aminopentyl(2-(methoxycarbonyl)benzylcarbamothioyl)phosphinic acid (IC50 above 0.02 mM, at 37°C in 100 mM Tris-HCl, pH 7.5); Homo sapiens, Rattus norvegicus, Sus scrofa [Grzywa 2010a]
- 0.02 mM for 4-(2-(((1-aminobutyl)(hydroxy)phosphoryl)methanethioamido)ethyl)benzoic acid (IC50 above 0.02 mM, at 37°C in 100 mM Tris-HCl, pH 7.5); Homo sapiens, Rattus norvegicus, Sus scrofa [Grzywa 2010a]
- 0.0207 mM for (S,E)-5-(p-toluidino)-4-(3-(3,4-dimethoxyphenyl)acrylamido)-5-oxopentanoic acid (in 50 mM PBS, pH 7.2 at 37°C); Sus scrofa [Li 2009b]
- 0.0207 mM for ethyl [(3S)-2,6-dioxo-3-(tryptophylamino)piperidin-1-yl]acetate (in 50 mM PBS buffer, pH 7.2, at 37°C); Sus scrofa [Li 2010]

Enzyme: EC 3.4.11.2: membrane alanyl aminopeptidase.

References:
[Hua 1998] Hua, G.; Tsukamoto, K.; Taguchi, R.; Tomita, M.; Miyajima, S.; Ikezawa, H. Characterization of aminopeptidase N from the brush border membrane of the larvae midgut of silkworm, Bombyx mori as a zinc enzyme [published erratum appears in Biochim Biophys Acta 1998 Sep 8;1387(1-2):486 (1998), Biochim. Biophys. Acta, 1383, 301-310.
[Lendeckel 2004] Lendeckel, U.; Bukowska, A.; Laettig, J.H.; Brandt, W. Alanyl-aminopeptidases in human T cells. Structures and functions (2004), Aminopeptidases in Biology and Disease (Hooper, N. M. ; Lendechel, U. , eds. ), 2, 201-227.
[Shim 2004] Shim, J.S.; Lee, H.S.; Shin, J.; Kwon, H.J. Psammaplin A, a marine natural product, inhibits aminopeptidase N and suppresses angiogenesis in vitro (2004), Cancer Lett., 203, 163-169.
[Xu 2005] Xu, W.; Li, Q. Progress in the development of aminopeptidase N (APN/CD13) inhibitors (2005), Curr. Med. Chem., 5, 281-301.
[Turner 2004] Turner, A.J. Membrane alanyl aminopeptidase (2004), Handbook of Proteolytic Enzymes (Barrett, J. ; Rawlings, N. D. ; Woessner, J. F. , eds. ), 1, 289-294.
[Adang 2004] Adang, M.J. Insect aminopeptidase N (2004), Handbook of Proteolytic Enzymes (Barrett, J. ; Rawlings, N. D. ; Woessner, J. F. , eds. ), 1, 296-299.
[Cowburn 2006] Cowburn, A.S.; Sobolewski, A.; Reed, B.J.; Deighton, J.; Murray, J.; Cadwallader, K.A.; Bradley, J.R.; Chilvers, E.R. Aminopeptidase N (CD13) regulates tumor necrosis factor-alpha-induced apoptosis in human neutrophils (2006), J. Biol. Chem., 281, 12458-12467.
[Albrecht 2006] Albrecht, S.; Defoin, A.; Salomon, E.; Tarnus, C.; Wetterholm, A.; Haeggstroem, J.Z. Synthesis and structure activity relationships of novel non-peptidic metallo-aminopeptidase inhibitors (2006), Bioorg. Med. Chem., 14, 7241-7257.
[Li 2007] Li, Q.; Fang, H.; Xu, W. Novel 3-galloylamido-N-substituted-2,6-piperidinedione-N-acetamide peptidomimetics as metalloproteinase inhibitors (2007), Bioorg. Med. Chem. Lett., 17, 2935-2938.
[Vanderheyden 2006] Vanderheyden, P.M.; Demaegdt, H.; Swales, J.; Lenaerts, P.J.; De Backer, J.P.; Vogel, L.K.; Vauquelin, G. Synergistic inhibition of the enzymatic activity of aminopeptidase N by divalent metal ion chelators (2006), Fundam. Clin. Pharmacol., 20, 613-619.
[Li 2008] Li, S.H.; Li, G.; Huang, H.M.; Xiong, F.; Liu, C.M.; Tu, G.G. The synthesis and preliminary activity assay in vitro of peptide-like derivatives as APN inhibitors (2008), Arch. Pharm. Res., 31, 1231-1239.
[Grzywa 2008] Grzywa, R.; Oleksyszyn, J. First synthesis of alpha-aminoalkyl-(N-substituted)thiocarbamoyl-phosphinates: inhibitors of aminopeptidase N (APN/CD13) with the new zinc-binding group (2008), Bioorg. Med. Chem. Lett., 18, 3734-3736.
[Wang 2008] Wang, Q.; Chen, M.; Zhu, H.; Zhang, J.; Fang, H.; Wang, B.; Xu, W. Design, synthesis, and QSAR studies of novel lysine derives as amino-peptidase N/CD13 inhibitors (2008), Bioorg. Med. Chem., 16, 5473-5481.
[Shang 2008b] Shang, L.; Wang, Q.; Fang, H.; Mu, J.; Wang, X.; Yuan, Y.; Wang, B.; Xu, W. Novel 3-phenylpropane-1,2-diamine derivates as inhibitors of aminopeptidase N (APN) (2008), Bioorg. Med. Chem., 16, 9984-9990.
[Shang 2009] Shang, L.; Fang, H.; Zhu, H.; Wang, X.; Wang, Q.; Mu, J.; Wang, B.; Kishioka, S.; Xu, W. Design, synthesis and SAR studies of tripeptide analogs with the scaffold 3-phenylpropane-1,2-diamine as aminopeptidase N/CD13 inhibitors (2009), Bioorg. Med. Chem., 17, 2775-2784.
[Li 2009a] Li, X.; Wang, J.; Li, J.; Wu, J.; Li, Y.; Zhu, H.; Fan, R.; Xu, W. Novel aminopeptidase N inhibitors derived from antineoplaston AS2-5 (Part I) (2009), Bioorg. Med. Chem., 17, 3053-3060.
[Li 2009b] Li, X.; Wang, Y.; Wu, J.; Li, Y.; Wang, Q.; Xu, W. Novel aminopeptidase N inhibitors derived from antineoplaston AS2-5 (Part II) (2009), Bioorg. Med. Chem., 17, 3061-3071.
[Zhang 2008b] Zhang, X.; Xu, W. Aminopeptidase N (APN/CD13) as a target for anti-cancer agent design (2008), Curr. Med. Chem., 15, 2850-2865.
[Li 2009c] Li, S.H.; Li, G.; Huang, H.M.; Xiong, F.; Mai, X.; Kuang, B.H.; Liu, C.M.; Tu, G.G. Synthesis of 1,3,4-thiadiazole derivatives as aminopeptidase N inhibitors (2009), Pharmazie, 64, 67-70.
[Grzywa 2010a] Grzywa, R.; Oleksyszyn, J.; Salvesen, G.S.; Drag, M. Identification of very potent inhibitor of human aminopeptidase N (CD13) (2010), Bioorg. Med. Chem. Lett., 20, 2497-2499.
[Yang 2009] Yang, K.; Wang, Q.; Su, L.; Fang, H.; Wang, X.; Gong, J.; Wang, B.; Xu, W. Design and synthesis of novel chloramphenicol amine derivatives as potent aminopeptidase N (APN/CD13) inhibitors (2009), Bioorg. Med. Chem., 17, 3810-3817.
[Liu 2009a] Liu, Y.; Shang, L.; Fang, H.; Zhu, H.; Mu, J.; Wang, Q.; Wang, X.; Yuan, Y.; Xu, W. Design, synthesis, and preliminary studies of the activity of novel derivatives of N-cinnamoyl-L-aspartic acid as inhibitors of aminopeptidase N/CD13 (2009), Bioorg. Med. Chem., 17, 7398-7404.
[Grzywa 2010b] Grzywa, R.; Sokol, A.M.; Sienczyk, M.; Radziszewicz, M.; Kosciolek, B.; Carty, M.P.; Oleksyszyn, J. New aromatic monoesters of alpha-aminoaralkylphosphonic acids as inhibitors of aminopeptidase N/CD13 (2010), Bioorg. Med. Chem., 18, 2930-2936.
[Li 2010] Li, Q.; Fang, H.; Wang, X.; Xu, W. Novel cyclic-imide peptidomimetics as aminopeptidase N inhibitors. Structure-based design, chemistry and activity evaluation. II (2010), Eur. J. Med. Chem., 45, 1618-1626.
[Weglarz-Tomczak 2013] Weglarz-Tomczak, E.; Poreba, M.; Byzia, A.; Berlicki, L.; Nocek, B.; Mulligan, R.; Joachimiak, A.; Drag, M.; Mucha, A. An integrated approach to the ligand binding specificity of Neisseria meningitidis M1 alanine aminopeptidase by fluorogenic substrate profiling, inhibitory studies and molecular modeling (2013), Biochimie, 95, 419-428.